MNXR140760: reaction in the MetaNetX namespace

Reaction: 9-ribosyl-trans-zeatin (MNXM2871) + a reduced two electron carrier (MNXM36) = N(6)-(Delta(2)-isopentenyl)adenosine (MNXM3661) + Acceptor (MNXM8975) + H2O (WATER)
Not balanced or not checked.
Compounds:
- 9-ribosyl-trans-zeatin (MNXM2871; chebi:71693), C15H21N5O5, charge 0, SMILES C/C(=C\CNC1=NC=NC2=C1N=CN2[C@@H]1O[C@H](CO)[C@@H](O)[C@H]1O)CO
- a reduced two electron carrier (MNXM36; metacycM:Donor-H2), H4*, charge 0, SMILES [H][*]([H])([H])[H]
- N(6)-(Delta(2)-isopentenyl)adenosine (MNXM3661; chebi:62881), C15H21N5O4, charge 0, SMILES CC(C)=CCNC1=NC=NC2=C1N=CN2[C@@H]1O[C@H](CO)[C@@H](O)[C@H]1O
- Acceptor (MNXM8975; keggC:C00028)
- H2O (WATER; mnx:WATER), H2O, charge 0, SMILES [H]O[H]

The same reaction in each source database:
- MetaCyc RXN-4316: isopentenyl adenosine + H2O + an oxidized electron carrier = trans-zeatin riboside + a reduced two electron carrier
- ModelSEED rxn41741: H2O + Isopentenyl adenosine + Acceptor = trans-Zeatin riboside + Donor-H2
